galcb (ZFIN:ZDB-GENE-040426-2115)
GO-CAM causal activity model. Organism: Danio rerio.

Annotated activities:
- galcb has galactosylceramidase activity [direct assay: PMID 24463171]
Other statements:
- galcb (located in lysosome) [direct assay: PMID 24463171]